Organism: Legionella pneumophila (strain Lens)

Sub-pathway: heme O from protoheme
Step 1 of 1: Protoheme IX farnesyltransferase, gene cyoE (lpl0455), UniProt Q5WZC7, EC 2.5.1.141
  heme b + (2E,6E)-farnesyl diphosphate + H2O = Fe(II)-heme o + diphosphate [RHEA:28070]
  Location: Cell inner membrane; Multi-pass membrane protein
  Function: Converts heme B (protoheme IX) to heme O by substitution of the vinyl group on carbon 2 of heme B porphyrin ring with a hydroxyethyl farnesyl side group.
  Evidence for the pathway: by sequence model

Pathway: heme O biosynthesis (porphyrin-containing compound metabolism) in Legionella pneumophila (strain Lens).
